Organism: Nocardiaceae
Source: RegPrecise 3
Regulator type: Transcription factor
Regulation mode: repressor
Genomes: Rhodococcus sp. RHA1 (6 genes); Rhodococcus erythropolis PR4 (9 genes); Nocardia farcinica IFM 10152 (11 genes); Rhodococcus opacus B4 (6 genes)
Most common sites: AGTCCTGTATAGACAACCCC, GGGGTTGTCTATACAGGACT, CAACTTGTCTATACAGGTTT, AAACCTGTATAGACAAGTTG, ACGCCTGTATATACAGGCAT, AAGCCTGTCTATACAGGAAT

Regulated gene orthologs, most conserved first:
- gdh (NAD-specific glutamate dehydrogenase (EC 1.4.1.2), large form): 4 of 4 genomes (RHA1_ro04644, RER_51250, nfa12260, ROP_47410)
- hutC (Histidine utilization repressor, GntR family): 4 of 4 genomes (RHA1_ro04645, RER_51240, nfa12250, ROP_47420)
- COG1457 (Predicted histidine transporter, Purine-cytosine permease family): 4 of 4 genomes (RHA1_ro04643, RER_51330, nfa12330, ROP_47400)
- hutU (Urocanate hydratase (EC 4.2.1.49)): 4 of 4 genomes (RHA1_ro04642, RER_51340, nfa12270, ROP_47390)
- hutI (Imidazolonepropionase (EC 3.5.2.7)): 4 of 4 genomes (RHA1_ro04641, RER_51350, nfa12340, ROP_47380)
- hutG (Formiminoglutamase (EC 3.5.3.8)): 4 of 4 genomes (RHA1_ro04640, RER_51360, nfa12350, ROP_47370)
- fadE15 (Butyryl-CoA dehydrogenase (EC 1.3.99.2)): 2 of 4 genomes (RER_51260, nfa12300)
- nfa12310 (CAIB/BAIF family protein): 2 of 4 genomes (RER_51270, nfa12310)
- nfa12320 (Transcriptional regulator, IclR family): 2 of 4 genomes (RER_51280, nfa12320)
- COG1113 (Predicted histidine transporter, Gamma-aminobutyrate permease family): 1 of 4 genomes (nfa12290)
- hutH (Histidine ammonia-lyase (EC 4.3.1.3)): 1 of 4 genomes (nfa12280)

Regulog: HutC - Nocardiaceae
Biological process: Histidine utilization
Effector: cis-Urocanic acid
Regulator family: GntR/Others
